Relations of Homo sapiens MIR1266 in Comparative Toxicogenomics Database, through Pathway Commons

MIR1266 is affected by benzo[a]pyrene [PMID 27901495]; chromium(6+) [PMID 35101437]; decabromodiphenyl ether [PMID 34166751]; sodium arsenite [PMID 25879800, 34032870].